C8x-C8y:*-O1a:C8y+N5x-C8y+N5x
KEGG reaction class RC01860 (atom-type changes at the reaction centre, the different atoms and the matched atoms)

Substrate-product pairs:
6-Hydroxynicotinate / 2,6-Dihydroxynicotinate
6-Hydroxypseudooxynicotine / 2,6-Dihydroxypseudooxynicotine

Reactions:
6-Hydroxynicotinate + H2O + Oxygen <=> 2,6-Dihydroxynicotinate + Hydrogen peroxide (R07221)
6-Hydroxypseudooxynicotine + Acceptor + H2O <=> 2,6-Dihydroxypseudooxynicotine + Reduced acceptor (R07514)

Pathways:
Nicotinate and nicotinamide metabolism (rn00760)
Metabolic pathways (rn01100)
Microbial metabolism in diverse environments (rn01120)

Orthologs:
6-hydroxypseudooxynicotine dehydrogenase subunit alpha [EC:1.5.99.14] (K19185)
6-hydroxypseudooxynicotine dehydrogenase subunit beta [EC:1.5.99.14] (K19186)
6-hydroxypseudooxynicotine dehydrogenase subunit gamma [EC:1.5.99.14] (K19187)
